# HMGN1
Type: protein
Organism: Homo sapiens
Identifier: P05114
Protein name: Non-histone chromosomal protein HMG-14

Curated causal relations that act on it:
CSNK2A1 (Casein kinase II subunit alpha) down-regulates HMGN1 by phosphorylation at Ser7 (sSAEGAAK), Ser89 (KTEESPAsDEAGEKE), Ser99 (AGEKEAKsD), Ser8 (MPKRKVSsAEGAAKE).
  Evidence (PMID 10739259; Homo sapiens): Peptide mass and sequence analysis showed major and minor phosphorylation sites, respectively, at ser24 and ser28 in hmg-17, and ser20 and ser24 in hmg-14 a third phosphorylation site in hmg-14 was located at either ser6 or ser7phosphorylation of ser6 and ser7 may compromise the binding of hmgn1 protein to the binding domain of importin proteins, which in turn affects the nuclear transport and sub-cellular localization of hmgn1 protein. Protein kinase ck2 could potentially be an enzyme that regulates this process.
  Evidence (PMID 10739259; Homo sapiens): Protein kinases that phosphorylate hmg-14 17 at the major sites have been implicated from previous in vitro studies. Protein kinase c and a similar calcium phospholipid-dependent kinase have been reported to phosphorylate both proteins in vitro, where the phosphorylation of hmg-17 occurs predominantly at ser24 and to a lesser degree at ser28. Phosphorylation of hmg-14 at ser6 by camp- or cgmp-dependent kinases has also been reported. Thus, other kinases may contribute to phosphorylation at ser6 in response to oa. Ser88 and ser98 on hmg-14 are also phosphorylated by casein kinase ii in vitro. we conclude that the correlation we observe reflects a causal relationship, in which phosphorylation somehow facilitates the redistribution of hmg-14 and -17 toward non-nuclear pools.

PRKACA (cAMP-dependent protein kinase catalytic subunit alpha) down-regulates the activity of HMGN1 by phosphorylation at Ser7 (sSAEGAAK).
  Evidence (PMID 11438671; Homo sapiens): PKA preferentially phosphorylates serine 6 in human HMGN1. specific phosphorylation of the NBD of HMGN proteins serves to prevent the interaction of these proteins with their chromatin targets during mitosis.

PRKCA (Protein kinase C alpha type) down-regulates HMGN1 by phosphorylation at Ser25 (KRRSARLsAKPPAKV), Ser21 (KEEPKRRsARLSAKP).
  Evidence (PMID 10739259; Homo sapiens): Protein kinases that phosphorylate hmg-14 17 at the major sites have been implicated from previous in vitro studies. Protein kinase c and a similar calcium phospholipid-dependent kinase have been reported to phosphorylate both proteins in vitro, where the phosphorylation of hmg-17 occurs predominantly at ser24 and to a lesser degree at ser28. Phosphorylation of hmg-14 at ser6 by camp- or cgmp-dependent kinases has also been reported. Thus, other kinases may contribute to phosphorylation at ser6 in response to oa. Ser88 and ser98 on hmg-14 are also phosphorylated by casein kinase ii in vitro. we conclude that the correlation we observe reflects a causal relationship, in which phosphorylation somehow facilitates the redistribution of hmg-14 and -17 toward non-nuclear pools.

RPS6KA3 (Ribosomal protein S6 kinase alpha-3) down-regulates the activity of HMGN1 by phosphorylation at Ser25 (KRRSARLsAKPPAKV), Ser21 (KEEPKRRsARLSAKP).
  Evidence (PMID 11438671; Homo sapiens): We report here that the NBD of the HMGN1 and -N2 protein family is highly and specifically phosphorylated during mitosis and that this phosphorylation has a major functional consequence: it abolishes the interaction of the proteins with its chromatin targets.

RPS6KA5 (Ribosomal protein S6 kinase alpha-5) down-regulates the activity of HMGN1 by phosphorylation at Ser7 (sSAEGAAK).
  Evidence (PMID 12213813): HMGN1 (formerly known as HMG-14) phosphorylation at Ser6 occurs concomitantly with IE gene expression.   MSK2 seems to be the most important kinase responsible for this modification  Accordingly, it was suggested that HMGN1 phosphorylation reduces binding of the protein to the nucleosomes

RPS6KA3 (Ribosomal protein S6 kinase alpha-3) acts, with unknown effect, on HMGN1 by phosphorylation at Ser7 (sSAEGAAK).
  Evidence (PMID 12773393; Mus musculus): The results presented here show that MSK2 and, to a lesser extent, MSK1 are the major protein kinases required for the phosphorylation of histone H3 at both Ser10 and Ser28 and HMG-14 at Ser6 after stimulation of primary embryonic fibroblasts by TPA or anisomycin.

RPS6KA4 (Ribosomal protein S6 kinase alpha-4) acts, with unknown effect, on HMGN1 by phosphorylation at Ser7 (sSAEGAAK).
  Evidence (PMID 12773393; Mus musculus, fibroblast): The results presented here show that MSK2 and, to a lesser extent, MSK1 are the major protein kinases required for the phosphorylation of histone H3 at both Ser10 and Ser28 and HMG-14 at Ser6 after stimulation of primary embryonic fibroblasts by TPA or anisomycin.